UMP biosynthesis via de novo pathway in Neisseria gonorrhoeae (strain NCCP11945)

Class: Pyrimidine metabolism

Sub-pathway: (S)-dihydroorotate from bicarbonate
Step 2 of 3: Aspartate carbamoyltransferase catalytic subunit, gene pyrB (NGK_2390), UniProt B4RPW7, EC 2.1.3.2
  carbamoyl phosphate + L-aspartate = N-carbamoyl-L-aspartate + phosphate + H(+) [RHEA:20013]
  Evidence for the pathway: by sequence model
Step 3 of 3: Dihydroorotase, gene pyrC (NGK_0392), UniProt B4RJT2, EC 3.5.2.3
  (S)-dihydroorotate + H2O = N-carbamoyl-L-aspartate + H(+) [RHEA:24296]
  Cofactors: Zn(2+)
  Evidence for the pathway: by sequence model

Sub-pathway: UMP from orotate
Step 1 of 2: Orotate phosphoribosyltransferase, gene pyrE (NGK_0037), UniProt B4RNV9, EC 2.4.2.10
  orotidine 5'-phosphate + diphosphate = orotate + 5-phospho-alpha-D-ribose 1-diphosphate [RHEA:10380]
  Cofactors: Mg(2+)
  Evidence for the pathway: by sequence model
Step 2 of 2: Orotidine 5'-phosphate decarboxylase, gene pyrF (NGK_0563), UniProt B4RKA3, EC 4.1.1.23
  orotidine 5'-phosphate + H(+) = UMP + CO2 [RHEA:11596]
  Function: Catalyzes the decarboxylation of orotidine 5'-monophosphate (OMP) to uridine 5'-monophosphate (UMP).
  Evidence for the pathway: by sequence model
